anethole
Oryctolagus cuniculus, Comparative Toxicogenomics Database, MeSH C006578

Interactions in context:
- anethole inhibits the reaction [Hydrogen Peroxide results in increased expression of ADAMTS17 protein] (PMID 37987213)
- anethole inhibits the reaction [Hydrogen Peroxide results in increased expression of ADAMTS2 protein] (PMID 37987213)
- anethole inhibits the reaction [Hydrogen Peroxide results in increased expression of AQP1 mRNA] (PMID 37987213)
- anethole inhibits the reaction [Hydrogen Peroxide results in increased expression of AQP1 protein] (PMID 37987213)
- anethole inhibits the reaction [Hydrogen Peroxide results in increased expression of AQP3 mRNA] (PMID 37987213)
- anethole inhibits the reaction [Hydrogen Peroxide results in increased expression of BAX protein] (PMID 37987213)
- anethole inhibits the reaction [Hydrogen Peroxide results in decreased expression of BCL2 protein] (PMID 37987213)
- anethole inhibits the reaction [Hydrogen Peroxide results in increased expression of CASP1 mRNA] (PMID 37987213)
- anethole inhibits the reaction [Hydrogen Peroxide results in increased cleavage of CASP3 protein] (PMID 37987213)
- anethole inhibits the reaction [Hydrogen Peroxide results in increased expression of IL1B mRNA] (PMID 37987213)
- anethole inhibits the reaction [Hydrogen Peroxide results in increased expression of MMP13 protein] (PMID 37987213)
- anethole inhibits the reaction [Hydrogen Peroxide results in decreased phosphorylation of PRKACA protein] (PMID 37987213)
- anethole inhibits the reaction [Hydrogen Peroxide results in increased expression of TNF mRNA] (PMID 37987213)

Effects on cell and tissue processes:
- anethole inhibits the reaction [Hydrogen Peroxide results in increased positive regulation of apoptotic process], in Knee Joint, Synovial Membrane, Synoviocytes, Cell Line (PMID 37987213)
- anethole inhibits the reaction [Hydrogen Peroxide results in increased positive regulation of inflammatory response], in Knee Joint, Synovial Membrane, Synoviocytes, Cell Line (PMID 37987213)
- anethole inhibits the reaction [Hydrogen Peroxide results in increased positive regulation of reactive oxygen species biosynthetic process], in Knee Joint, Synovial Membrane, Synoviocytes, Cell Line (PMID 37987213)
- AQP1 protein inhibits the reaction [anethole inhibits the reaction [Hydrogen Peroxide results in increased positive regulation of reactive oxygen species biosynthetic process]], in Knee Joint, Synovial Membrane, Synoviocytes, Cell Line (PMID 37987213)
